SynGO synapse annotation of Slc6a11
Organism: Mus musculus
Type: Gene Ontology causal activity model
Rationale: The paper reports the identification of the GABA transporters GAT-3 and GAT-4. Figure 2 demonstrates the uptake Kinetics of 3H-GABA (2A), 3H-beta-alanine (2B), and 3H-taurine (3C) into Xenopus oocytes injected with synthetic mRNA of GAT3. This suggests that GAT3 is the transporter of GABA, beta-alanine, and taurine. rule: NAS_MFCC-BP rationale: Protein has "gamma-aminobutyric acid transmembrane transporter activity (GO:0015185)" and is localized in the presynaptic membrane (show with high-resolution technique). The inference to term 'neurotransmitter uptake (GO:0001504)' is trivial and non-controversial. Pinf_CC: [P31647] SynGO ID 768 (PMID:24368619, EM). Experimental description: 'Kinetics of GABA, and alanine, and taurine uptake into Xenopus oocytes injected with synthetic mRNA of GAT3' mRNA is isolated from mouse cDNA library.
Gene products: Slc6a11

Annotated activities:
1. activity of Slc6a11 [PMID 8420981]
   part of: neurotransmitter uptake [PMID 8420981]